Pathway: UDP-alpha-D-xylose biosynthesis
Organism: Danio rerio (Zebrafish) (Brachydanio rerio)

Class: Nucleotide-sugar biosynthesis

Sub-pathway: UDP-alpha-D-xylose from UDP-alpha-D-glucuronate
Step 1 of 1: UDP-glucuronic acid decarboxylase 1, gene uxs1, UniProt Q6GMI9, EC 4.1.1.35
  UDP-alpha-D-glucuronate + H(+) => UDP-alpha-D-xylose + CO2 [RHEA:23916] PMID:20226781
  Cofactors: NAD(+)
  Regulation: Under low NAD(+) conditions, UXS1 forms an inactive UDP-4-ketoxylose intermediate bound to NADH, impairing the synthesis of core tetrasaccharide. The inactive NADH-bound UXS1 can be rescued by UDP-4-keto-6-deoxyglucose, produced by TGDS, which mimics the UDP-4-ketoxylose intermediate and acts as an enzyme-rescue metabolite. UDP-4-keto-6-deoxyglucose is used by the inactive NADH-bound UXS1 to produce UDP-6-deoxyglucose and NAD(+) within the catalytic pocket of UXS1, regenerating the essential cofactor NAD(+).
  Location: Golgi apparatus, Golgi stack membrane; Single-pass type II membrane protein. Endoplasmic reticulum membrane; Single-pass type II membrane protein
  Function: Catalyzes the NAD-dependent decarboxylation of UDP-glucuronic acid to UDP-xylose (PubMed:20226781). Necessary for the biosynthesis of the core tetrasaccharide in glycosaminoglycan biosynthesis (PubMed:20226781). Catalyzes the synthesis of UDP-xylose in two steps: the hydroxyl group of UDP-glucuronic acid is first oxidized using an enzyme-bound NAD(+) as electron acceptor, favoring the decarboxylation yielding a UDP-4-ketoxylose reaction intermediate and a reduced cofactor NADH bound to the catalytic pocket (By similarity). In the second step, the 4-keto group is reduced resulting in UDP-xylose and the restoration of the enzyme to its NAD(+)-bound form (By similarity). Essential during embryogenesis for craniofacial development (PubMed:12006978, PubMed:16759393, PubMed:20226781).
  Evidence for the pathway: by similarity
